3-deoxy-D-manno-octulosonate biosynthesis in Salmonella heidelberg (strain SL476)

Class: Carbohydrate biosynthesis

Sub-pathway: 3-deoxy-D-manno-octulosonate from D-ribulose 5-phosphate
Step 2 of 3: 2-dehydro-3-deoxyphosphooctonate aldolase, gene kdsA (SeHA_C1967), UniProt B4TKA0, EC 2.5.1.55
  D-arabinose 5-phosphate + phosphoenolpyruvate + H2O = 3-deoxy-alpha-D-manno-2-octulosonate-8-phosphate + phosphate [RHEA:14053]
  Location: Cytoplasm
  Evidence for the pathway: by sequence model
